L-arginine degradation via ADI pathway in Avibacterium paragallinarum (Haemophilus gallinarum)

Class: Amino-acid degradation

Sub-pathway: carbamoyl phosphate from L-arginine
Step 2 of 2: Ornithine carbamoyltransferase, catabolic, gene arcB, UniProt Q9ZIX8, EC 2.1.3.3
  carbamoyl phosphate + L-ornithine = L-citrulline + phosphate + H(+) [RHEA:19513]
  Location: Cytoplasm
